Acetyl-CoA biosynthesis in Mycoplasma mycoides subsp. mycoides SC (strain CCUG 32753 / NCTC 10114 / PG1)

Class: Metabolic intermediate biosynthesis

Sub-pathway: acetyl-CoA from acetate
Step 1 of 2: Acetate kinase, gene ackA (MSC_0270), UniProt Q6MTX5, EC 2.7.2.1
  acetate + ATP = acetyl phosphate + ADP [RHEA:11352]
  Cofactors: Mg(2+), Mn(2+)
  Location: Cytoplasm
  Function: Catalyzes the formation of acetyl phosphate from acetate and ATP. Can also catalyze the reverse reaction.
  Evidence for the pathway: by sequence model
